Virginiamycin biosynthetic gene cluster (DoBISCUIT) (part 1 of 3)

Organism: Streptomyces virginiae; strain MAFF 10-06014

Genes, in cluster order
- Virg_00010 (AB621357 7325-57, -): non-ribosomal peptide synthetase. 1.2 NRPS
- Virg_00020 (AB621357 8888-7623, -): putative aminotransferase. 5.1 general function; EC 2.6.1.-
  note: orf6
  PMID 21816878: VisG is essential for biosynthesis of virginiamycin S, a streptogramin type B antibiotic, as a provider of the nonproteinogenic amino acid phenylglycine. (Microbiology. , 2011) Curator's comment: VisG機能解析の報告。 orf7-visFの8ORFsをvirginiae butanolide regulonとして提唱している。 このORFは機能解析はされておらず、相同性から機能付をしている。 di- or monohydroxyphenylglycine biosynthesisに関与するaminotransferasesと予測している。 Family/Domain FD IPR004839 Curator's comment: [IPR004839] Aminotransferase, class I/II (Domain)
- Virg_00030 (AB621357 9193-8975, -): putative MbtH-like protein. 1.4 Other
  note: orf5
  PMID 21816878: VisG is essential for biosynthesis of virginiamycin S, a streptogramin type B antibiotic, as a provider of the nonproteinogenic amino acid phenylglycine. (Microbiology. , 2011) Curator's comment: VisG機能解析の報告。 orf7-visFの8ORFsをvirginiae butanolide regulonとして提唱している。 このORFの機能解析はされておらず、相同性から機能付をしている。 Related Reference ACC Q8GHC8 PmId PMID 21890635: Role of MbtH-like proteins in the adenylation of tyrosine during aminocoumarin and vancomycin biosynthesis. (J Biol Chem. , 2011) Curator's comment: BLAST id65% Streptomyces roseochromogenes subsp. oscitans MbtH-like protein_cloY clorobiocin生合成遺伝子 --- [PMID: 17464055](2007) cloYのin-frame deletion株を作製。 宿主大腸菌のMbtH-like proteinも不活性化させ完全に欠損させるとclorobiocin合成は劇的に減少した。相補実験もされており、CloY(MbtH-like protein)は二次代謝産物生合成に関与することを示した。 また、宿主が持つMbtH-like proteinが相補できることから、異なるmbtH-like genesはお互いに機能を補えることも示した。CloYは、clorobiocin moleculeの3-amino-4,7-dihydroxy-coumarin moietyの形成を特異的に要求すると考察。 --- [PMID: 21890635](2011) aminocoumarin抗生物質やグリコペプチド系抗生物質の生合成において、Tyrアデニル化酵素はその活性にモル比率1:1のMbtH-like proteinを必要とする。 ACC Q50EC7 PmId Curator's comment: BLAST id66% Streptomyces filamentosus (Streptomyces roseosporus)_dptG DaptomycinはA21978C family天然産物の環状lipopeptideである。 ΔdptGHIJ mutantの相補実験でdptGHIJすべての存在がA21978Cの最大産生に必要とされることから、dptGはA21978Cの生合成でプラス効果を持つようだと述べている。 ACC Q939Y8 NITE Balhi_00100 PmId PMID 11932455: Nonribosomal biosynthesis of vancomycin-type antibiotics: a heptapeptide backbone and eight peptide synthetase modules. (Microbiology. , 2002) PMID 169077
- Virg_00040 (AB621357 10104-9277, -): putative type II thioesterase. type II thioesterase; 1.4 Other
  note: orf4
  PMID 21816878: VisG is essential for biosynthesis of virginiamycin S, a streptogramin type B antibiotic, as a provider of the nonproteinogenic amino acid phenylglycine. (Microbiology. , 2011) Curator's comment: VisG機能解析の報告。 orf7-visFの8ORFsをvirginiae butanolide regulonとして提唱している。 このORFの機能解析はされていない。 相同性より機能付をしている。 Related Reference ACC Q7BUF9 NITE Rifam_00540 PmId PMID 19103602: Structure and functional analysis of RifR, the type II thioesterase from the rifamycin biosynthetic pathway. (J Biol Chem. , 2009) Curator's comment: Amycolatopsis mediterranei type II thioesterase rifamycinの生合成gene_RifR RifRは、acyl-CoAsよりもacyl carrier domainのphosphopantetheinyl armからのacyl unitsを加水分解する(Steady-state kinetics)。 helical lidの運動が、RifR active siteへの基質のアクセスを調節する(立体構造解析)。 RifRがCoA基質よりACP基質への反応を好むことは、type II thioesteraseがcarrier domainsから異常unitsを除くようなhousekeeping functionsをすると考えられていることに一致する。
- bkdD bkdB (Virg_00050, AB621357 11087-10101, -): putative branched-chain alpha-keto acid dehydrogenase E1 beta subunit. 5.1 general function; EC 1.2.4.4
  PMID 21816878: VisG is essential for biosynthesis of virginiamycin S, a streptogramin type B antibiotic, as a provider of the nonproteinogenic amino acid phenylglycine. (Microbiology. , 2011) Curator's comment: VisG機能解析の報告。 orf7-visFの8ORFsをvirginiae butanolide regulonとして提唱している。 branched-chain a-keto acid dehydrogenase (BCDH) complexは、oxidative decarboxylationに関与する。本ORFの並び(Virg_00060)にE1 alpha subunit(bkdC)があり、complexは揃っている。 visG欠損とbkdD欠損のdouble mutant はvirginiamycin S生産能が見られなかった(results not shown)。 visG欠損株でもvirginiamycin S生産はみられなかったが、virginiamycin Mは生産が確認された。 また、この株においてvisG導入でvirginiamycin Mの生産への変化なく、virginiamycin S生産がWTと同等量の発現が見られたことから、bkdDはvirginiamycinsの生合成には関与していないと結論づけている。 Related Reference ACC Q53593 PmId PMID 8002616: ( , ) Curator's comment: Streptomyces avermitilis E1-beta branched-chain alpha keto acid dehydrogenase_bkdB branched-chain alpha-keto acid dehydrogenase(BCDH) complex BCDH and decarboxylase(E1[ab]), dihydrolipoamide acyltransferase (E2)で構成。論文中ではE1[alpha+beta]+E2だけでも、BCDH活性があることがわかっている。 avermectinのポリケタイド骨格のスターター分子であるS(+)-alpha-methylbutyric acidやisobutyric acidのacyl-coenzyme A formを作るのに必要だとしている。
- bkdC bkdA (Virg_00060, AB621357 12190-11087, -): putative branched-chain alpha-keto acid dehydrogenase E1 alpha subunit. 5.1 general function; EC 1.2.4.4
  PMID 21816878: VisG is essential for biosynthesis of virginiamycin S, a streptogramin type B antibiotic, as a provider of the nonproteinogenic amino acid phenylglycine. (Microbiology. , 2011) Curator's comment: VisG機能解析の報告。 orf7-visFの8ORFsをvirginiae butanolide regulonとして提唱している。 branched-chain a-keto acid dehydrogenase (BCDH) complexは、oxidative decarboxylationに関与する。本ORFの並び(Virg_00050)にE1 beta subunit(bkdD)があり、complexは揃っている。 visG欠損とbkdD欠損のdouble mutant はvirginiamycin S生産能が見られなかった(results not shown)。 visG欠損株でもvirginiamycin S生産はみられかったが、virginiamycin Mは生産が確認された。 また、この株においてvisG導入でvirginiamycin Mの生産への変化なく、virginiamycin S生産がWTと同等量の発現が見られたことから、bkdDはvirginiamycinsの生合成には関与していないと結論づけている。 Related Reference ACC Q53592 PmId PMID 8002616: ( , ) Curator's comment: Streptomyces avermitilis E1-alpha branched-chain alpha keto acid dehydrogenase_bkdA branched-chain alpha-keto acid dehydrogenase(BCDH) complex BCDH and decarboxylase(E1[ab]), dihydrolipoamide acyltransferase (E2)で構成。論文中ではE1[alpha+beta]+E2だけでも、BCDH活性があることがわかっている。 avermectinのポリケタイド骨格のスターター分子であるS(+)-alpha-methylbutyric acidやisobutyric acidのacyl-coenzyme A formを作るのに必要だとしている。
- visG (Virg_00070, AB621357 13581-12187, -): putative oxygenase. virginiamycin S L-phenylglycine; 2.1 modification addition of extender units
  PMID 21816878: VisG is essential for biosynthesis of virginiamycin S, a streptogramin type B antibiotic, as a provider of the nonproteinogenic amino acid phenylglycine. (Microbiology. , 2011) Curator's comment: VisG機能解析の報告。 orf7-visFの8ORFsをvirginiae butanolide regulonとして提唱している。 visG欠損株作製により、このORFがvirginiamycin Sの生産に関与することを示した。また、visG欠損株におけるvirginiamycin S生産能は遺伝子の相補またはpheGlyの添加により回復したことから、visGはVS生産におけるpheGly分子の供給に関与していると推定。 VisGによってphenylacetyl-CoAからbenzoylformateへの反応が起こると予測しているが、詳細な反応メカニズムを解明するためのin vitroでの実験が必要とも記述している。 Related Reference ACC Q8KLK7 NITE A4793_00200 PmId PMID 18004875: Substrate recognition and catalysis by the cofactor-independent dioxygenase DpgC. (Biochemistry. , 2007) Curator's comment: Streptomyces toyocaensis DpgC 結晶構造解析論文 DpgCはnonproteinogenic amino acid 3,5-dihydroxyphenylglycineの生合成経路に関与する遺伝子。活性化のためのaccessory cofactorsに依存しないoxygenasesに属する酵素。 基質認識と触媒に関与する残基はArg254, Glu299, Glu189。このORFでも全て保存されている。 cofactor-independent dioxygenase DpgCの基質認識と特異性を示した初めての論文だとしている。
- visF (Virg_00080, AB621357 28376-13614, -): non-ribosomal peptide synthetase. virginiamycin S; 1.2 NRPS
  modules and substrates: S3 proline; 4 phenylalanine; 5 L-pipecolate; 6 L-phenylglycine
  domain order (lower case is inactive): C - A - PCP - C - A - MT - PCP - C - A - PCP - C - A - PCP - TE
  PMID 17350183: Characterization of biosynthetic gene cluster for the production of virginiamycin M, a streptogramin type A antibiotic, in Streptomyces virginiae. (Gene. , 2007) PMID 21816878: VisG is essential for biosynthesis of virginiamycin S, a streptogramin type B antibiotic, as a provider of the nonproteinogenic amino acid phenylglycine. (Microbiology. , 2011) Curator's comment: [PMID:17350183] virginiamycin M生合成gene clusterの報告。 VisF :NRPS for virginiamycin S VisFはtruncated ORFとして取得されている(O05647)。 VisE,VisF と相同性を示すpristinamycin I biosynthesisの遺伝子情報を元に機能を推測すると、VisE(本文中VirEと記載)の2つのNRPS moduleはvirginiamycin S core構造に2,3番目のアミノ酸(L-threolnine, L-2-aminobutyric acid)を取り込むと予想している。また、VisFは、virginiamycin S生合成において7つのアミノ酸のうち4つ(L-proline,L- dimethylaminophenylalanine, L- pipecolic acid, L-phenylglycine)を縮合するlarge peptide synthaseではないかと推察している。 [PMID:21816878] 本論文にて、VisFの完全長(4920 a.a.)を取得し、NRPS moduleの存在を確認している。 VisFは、virginiamycin Sのコア構造の最後の4つのアミノ酸(L-proline, N-methyl-L-phenylalanine, 4-oxo-L-pipecolic acid, L-pheGly)の縮合を行うとされる。
- visE (Virg_00090, AB283030 37580-29565, -): non-ribosomal peptide synthetase. virginiamycin S; 1.2 NRPS
  modules and substrates: S1 L-threonine; 2 L-aminobutyric acid
  domain order (lower case is inactive): C - A - PCP - C - A - PCP - E
  PMID 17350183: Characterization of biosynthetic gene cluster for the production of virginiamycin M, a streptogramin type A antibiotic, in Streptomyces virginiae. (Gene. , 2007) Curator's comment: [PMID:17350183] virginiamycin M生合成gene clusterの報告。 VisE : NRPS for virginiamycin S VisE, VisFと相同性を示すpristinamycin I 生合成の遺伝子情報を元に機能を推測すると、VisE(本文中VirEと記載)の2つのNRPS moduleは、virginiamycin S core構造に2,3番目のアミノ酸(L-threonine, L-2-aminobutyric acid)を取り込むと予想している。 Related Reference ACC Q54959 PmId PMID 9006024: ( , ) Curator's comment: BLAST id66% Streptomyces pristinaespiralis_snbC Pristinamycin I synthase 2 snbCに強く保存されているHHXXXDGXSW motif(or M box)は、epimerizationのcatalytic roleを担っていると以前の研究で提案されており、epimerization domainに保存されているmotifs(K〜Q)も保存されていた。 保存モチーフ(K〜Q)は、Virg_00090でもsnbC同様保存されていた。しかし、pantetheine attachment consensus motifは、snbCではepimerization activityを持つpeptide synthetasesで保存されている配列であったが、Virg_00090はnonepimerization activity typeであった。
- vmsT (Virg_00100, AB283030 38478-37645, -): putative LuxR family transcriptional regulator. virginiamycin M; 4.1 transcriptional regulator
  PMID 17350183: Characterization of biosynthetic gene cluster for the production of virginiamycin M, a streptogramin type A antibiotic, in Streptomyces virginiae. (Gene. , 2007) PMID 19332826: Hierarchical control of virginiamycin production in Streptomyces virginiae by three pathway-specific regulators: VmsS, VmsT and VmsR. (Microbiology. , 2009) Curator's comment: [PMID:17350183] virginiamycin M生合成gene clusterの報告。 putative regulators (vmsS, vmsT)のクローニングをしている。 VmsSとVmsTは、highly complex regulatory cascadeだと推測している。機能解析はされていない。 [PMID:19332826] vms genesの転写解析報告。 VmsSとVmsTは一次代謝や形態分化には関与していないことが示され、また、VmsT欠損株の解析よりvirginiamycin M生合成にたいして経路特異的制御を行うと推察された。 virginiamycin clusterの制御領域にあるVmsR欠損株の転写解析によりvmsSとvmsTの発現はvmsR制御下にあり、これら3つのpathway-specific regulatorsによってvirginiamycin biosynthesisが制御されていると示唆している。 VmsTはResponse regulatorと相同性を示すが、このORFの近隣に同属のsensor kinaseはみあたらず、リン酸化ポケットを形成するための高く保存されたアミノ酸残基を保存していない。N末は他のresponse regulatorsよりも約70aa長かった。したがって、VmsTは典型的なresponse regulators以外の異なる制御的機能を持つかもしれないと推測している。 Family/Domain FD IPR000792 Curator's comment: [IPR000792] Transcription regulator LuxR, C-terminal (Domain)
- virN (Virg_00110, AB283030 39048-40268, +): putative oxidoreductase. 5.1 general function
  PMID 17350183: Characterization of biosynthetic gene cluster for the production of virginiamycin M, a streptogramin type A antibiotic, in Streptomyces virginiae. (Gene. , 2007) PMID 19332826: Hierarchical control of virginiamycin production in Streptomyces virginiae by three pathway-specific regulators: VmsS, VmsT and VmsR. (Microbiology. , 2009) Curator's comment: [PMID:17350183] virginiamycin M生合成gene clusterの報告。 virginiamycin M1からvirginiamycin M2への変換のためにC26 positionでのhydroxylation and dehydrogenationをVirM and/or VirNが行うかもしれないと推測しているが明らかにはなっていない。 [PMID:19332826] vms genesの転写解析報告。 virN-virM-vmsS operon vmsRにより発現が制御される。 Family/Domain FD IPR011251
- virM (Virg_00120, AB283030 40372-41529, +): putative oxidoreductase. 5.1 general function
  PMID 17350183: Characterization of biosynthetic gene cluster for the production of virginiamycin M, a streptogramin type A antibiotic, in Streptomyces virginiae. (Gene. , 2007) PMID 19332826: Hierarchical control of virginiamycin production in Streptomyces virginiae by three pathway-specific regulators: VmsS, VmsT and VmsR. (Microbiology. , 2009) Curator's comment: [PMID:17350183] virginiamycin M生合成gene clusterの報告。 virginiamycin M1からvirginiamycin M2への変換のためにC26 positionでのhydroxylation and dehydrogenationをVirM and/or VirNが行うかもしれないと推測しているが明らかにはなっていない。 [PMID:19332826] vms genesの転写解析報告。 virN-virM-vmsS operon vmsRにより発現が制御される。 Related Reference ACC P40859 PmId PMID 10913293: Monomeric sarcosine oxidase: 2. Kinetic studies with sarcosine, alternate substrates, and a substrate analogue. (Biochemistry. , 2000) PMID 10220347: Structure of the flavocoenzyme of two homologous amine oxidases: monomeric sarcosine oxidase and N-methyltryptophan oxidase. (Biochemistry. , 1999) Curator's comment: Bacillus sp. B-0618 Monomeric sarcosine oxidase(sox) [PMID: 10913292] MSOXのカイネティクスを見ている。 MSOXは共有結合のflavin-sulfite複合体を形成するが、複合体形成に対するsignificant kinetic barrierが存在する。 [PMID: 10220347] Cys315がMSOXのcovalent FAD attachment siteとして同定した。 このORF(virM)では保存されていない。
- vmsS (Virg_00130, AB283030 41580-42569, +): transcriptional activator. SARP family; 4.1 transcriptional regulator
  PMID 17350183: Characterization of biosynthetic gene cluster for the production of virginiamycin M, a streptogramin type A antibiotic, in Streptomyces virginiae. (Gene. , 2007) PMID 19332826: Hierarchical control of virginiamycin production in Streptomyces virginiae by three pathway-specific regulators: VmsS, VmsT and VmsR. (Microbiology. , 2009) Curator's comment: [PMID:17350183] virginiamycin M生合成gene clusterの報告。 putative regulators (vmsS, vmsT)のクローニングをしている。 vmsS はSARP family transcriptional activatorsに相同性を示す。 VmsTはbacterial two-component signal transduction systemのresponse-regulator proteinsに相同性を示す。 VmsSとVmsTは、highly complex regulatory cascadeだと推測している。 [PMID:19332826] vms genesの転写解析報告。 virN-virM-vmsS operon VmsSとVmsTは一次代謝や形態分化には関与していないことが示され、また、VmsS欠損株の解析によりvirginiamycin Mとvirginiamycin Sを生産しないことから、VmsSは両生合成に関与するとしている。 virginiamycin clusterの制御領域にあるVmsR欠損株の転写解析により、vmsSとvmsTの発現はvmsR制御下にあり、これら3つのpathway-specific regulatorsによってvirginiamycin biosynthesisが制御されていると示唆している。 vmsSは、virK,virJ,virI,virH,virG,virF,virE,virD,visB,visC,visDの11gensのmajor transcriptional activatorとして機能すると考察している。 Related Reference ACC P16922 PmId PMID 2294088: Nucleotide sequence and transcriptional analysis of the redD locus of Streptomyces coelicolor A3(2). (J Bacteriol. , 1990) Curator's comment: Streptomyces coelicolor transcriptional regulator RedD redDの配列解析と機能解析をし、転写活性も見ている。
- varL (Virg_00140, AB283030 44298-42625, -): putative ABC transporter ATP-binding protein. 4.3 transport
  PMID 17350183: Characterization of biosynthetic gene cluster for the production of virginiamycin M, a streptogramin type A antibiotic, in Streptomyces virginiae. (Gene. , 2007) Curator's comment: virginiamycin M生合成gene clusterの報告。 transporter(varL)のクローニングをしている。 ABC transportersに相同性を示す。 virginiamycin resistanceの機能をしている可能性が高いと考察している。 本ORFの機能解析はしていない。 排出系ABC transporterは、ATP-binding proteinとpermeaseの組み合わせが一般的とされるが、InterProでhitしてくるのはATP-binding proteinのmotifのみ。また、このORFの周辺にpermeaseはない。 Related Reference ACC Q53712 PmId PMID 7565095: A second ABC transporter is involved in oleandomycin resistance and its secretion by Streptomyces antibioticus. (Mol Microbiol. , 1995) Curator's comment: Streptomyces antibioticus ATP-binding protein(oleB) oleB mutantを扱った実験で、OleBがoleandomycin耐性に関与していることを示唆している。